ZNF410: innate immunity interactions
Curated in InnateDB. Organism: Homo sapiens.

- APP physically associates with ZNF410 (physical association). protein array, PMID 21832049